Arabidopsis thaliana: enzymatic reactions outside pathways, EC 1.14 (part 1 of 2)

Source: AraCyc

Reactions (part 1 of 2):
- β-zeacarotene + oxygen + a reduced electron acceptor => hydroxy-β-zeacarotene + H2O + an oxidized electron acceptor (EC 1.14.99; RXN-8039)
   enzyme: β-ring hydroxylase, encoded by β-OHase 2 (AT5G52570.1)
   enzyme: β-ring hydroxylase, encoded by β-OHase 1 (AT4G25700.1); located in plastid; evidence: computational
- 3,5-dihydroxy-6,7-didehydro-12'-apo-β-caroten-12'-al + oxygen => grasshopper ketone + 4,9-dimethyldodeca-2,4,6,8,10-pentaene-1,12-dial (EC 1.14.99; RXN-7895)
   enzyme: 3,5-dihydroxy-6,7-didehydro-12'-apo-β-caroten-12'-al dioxygenase, encoded by CCD1 (AT3G63520.1); evidence: experimental, PMID 11316814
- oxygen + a reduced electron acceptor + all-trans neurosporene <=> 2 H2O + an oxidized electron acceptor + all-trans-lycopene (EC 1.14.99.30; 1.14.99.30-RXN)
   enzyme: ζ-carotene desaturase, encoded by ZDS (AT3G04870.1); evidence: experimental, PMID 9914519
- an isoflavone + NADPH + H+ + oxygen => a 2'-hydroxyisoflavone + NADP+ + H2O (EC 1.14.13.89; RXN-11846)
   enzyme: isoflavone 2'-hydroxylase, encoded by AT4G37340.1, AT4G37330.1, AT3G28740.1, AT4G37310.1, AT4G37370.1, AT4G37360.1; evidence: computational
- a [glycerolipid]-(11Z,14Z,17Z)-icosatrienoate + oxygen + 2 ferrocytochrome b5 + 2 H+ => a [glycerolipid]-(8Z,11Z,14Z,17Z)-icosatetraenoate + 2 H2O + 2 ferricytochrome b5 (EC 1.14.19.4; RXN-16101)
   enzyme: AT2G46210.1, encoded by AT2G46210.1
   enzyme: sphingolipid delta-4 desaturase, encoded by AT3G61580.1
- α-carotene + oxygen + a reduced electron acceptor => α-cryptoxanthin + an oxidized electron acceptor + H2O (EC 1.14.99.45; RXN-12226)
   enzyme: carotene ε-monooxygenase, encoded by LUT1 (AT3G53130.1); evidence: computational
- a Δ7-sterol + oxygen + 2 ferrocytochrome b5 + 2 H+ <=> a Δ5,7-sterol + 2 H2O + 2 ferricytochrome b5 (EC 1.14.19.20; RXN-16378)
   enzyme: Δ7-sterol-C5-desaturase, encoded by DWF7 (AT3G02580.1)
   enzyme: C-5 sterol desaturase, encoded by AT3G02590.1
- 9'-cis-neoxanthin + oxygen => grasshopper ketone + 5,6-epoxy-3-hydroxy-12'-apo-β-caroten-12'-al (EC 1.14.99; RXN-7893)
   enzyme: 9'-cis-neoxanthin dioxygenase, encoded by CCD1 (AT3G63520.1); evidence: experimental, PMID 11316814
- thebaine + 2-oxoglutarate + oxygen => neopinone + formaldehyde + succinate + CO2 (EC 1.14.11.31; RXN-8147)
   enzyme: thebaine 6-O-demethylase, encoded by AT4G25310.1, AT1G17010.1, AT3G21420.1, AT1G17020.1, AT1G78550.1; evidence: computational
- 4-nitrophenol + NADH + oxygen + 2 H+ => 4-nitrocatechol + NAD+ + H2O (EC 1.14.13.29; 4-NITROPHENOL-2-MONOOXYGENASE-RXN)
   enzyme: 4-nitrophenol 2-monooxygenase, encoded by AT1G32975.1; evidence: computational
- 2-octaprenylphenol + oxygen + NADPH + H+ => 3-(all-trans-octaprenyl)benzene-1,2-diol + H2O + NADP+ (EC 1.14.13; 2-OCTAPRENYLPHENOL-HYDROX-RXN)
   enzyme: monooxygenase, encoded by AT3G24200.2; evidence: computational
- 3-nitrotoluene + oxygen + NADH => 4-methylcatechol + nitrite + NAD+ (EC 1.14.12.23; RXN-8814)
   enzyme: AT1G71500.1, encoded by AT1G71500.1; evidence: computational
- a [procollagen]-L-proline + oxygen + 2-oxoglutarate => a [procollagen] trans 4-hyroxy-L-proline + CO2 + succinate (EC 1.14.11.2; 1.14.11.2-RXN)
   enzyme: procollagen-proline dioxygenase, encoded by AT3G28490.1, AT4G35820.1, AT5G18900.1, AT4G35810.1, AT4G25600.1, AT5G66060.1, AT1G20270.1, AT2G23096.1, AT3G28480.2, AT2G17720.1, AT4G33910.1; evidence: computational
   enzyme: procollagen-proline 4-dioxygenase, encoded by AT3G06300.1; evidence: experimental, PMID 15528200
   enzyme: procollagen-proline 4-dioxygenase, encoded by AT2G43080.1; evidence: experimental, PMID 11976332
- pheophorbide a + oxygen + 2 reduced ferredoxin [iron-sulfur] cluster + 2 H+ => red chlorophyll catabolite + 2 oxidized ferredoxin [iron-sulfur] cluster (EC 1.14.15.17; RXN-7740)
   enzyme: pheophorbide a oxygenase, encoded by PAO (AT3G44880.1); located in chloroplast membrane; evidence: experimental, PMID 14657372
   enzyme: pheophorbide a oxygenase, encoded by AT4G25650.2, AT2G24820.1; evidence: computational
- (2S)-sakuranetin + oxygen + NADPH + H+ => carthamidin-7-methyl ether + H2O + NADP+ (EC 1.14.13; RXN-14754)
   enzyme: AT2G25160, encoded by AT2G25160.1; evidence: computational
- 1,3,7-trimethylurate + oxygen + NADH + H+ => 1,3,7-trimethyl-5-hydroxyisourate + NAD+ + H2O (EC 1.14.13.212; RXN-15454)
   enzyme: trimethylurate monooxygenase, encoded by AT4G15760.2; evidence: computational
- a flavanone + 2 oxygen + 2 NADPH + 2 H+ => a 3',5'-dihydroxy isoflavanone + 2 H2O + 2 NADP+ (EC 1.14.13.88; RXN-13192)
   enzyme: flavonoid 3',5'-hydroxylase, encoded by AT4G12334.1; evidence: computational
- (S)-atropinium + 2-oxoglutarate + oxygen => (6S)-hydroxyhyoscyamine + succinate + CO2 (EC 1.14.11.11; HYOSCYAMINE-6-DIOXYGENASE-RXN)
   enzyme: hyoscyamine (6S)-dioxygenase, encoded by AT3G19000.1; evidence: computational
- abieta-7,13-dien-18-ol + NADPH + H+ + oxygen => abieta-7,13-diene-18-al + NADP+ + 2 H2O (EC 1.14.13.109; RXN-12799)
   enzyme: abietadienol hydroxylase, encoded by AT2G44890.1, AT2G45510.1, AT1G73340.1; evidence: computational
- L-tryptophan + 2 NADPH + 2 oxygen + 2 H+ => (E)-indol-3-ylacetaldoxime + 2 NADP+ + 3 H2O + CO2 (EC 1.14.13.125; RXN-1402)
   enzyme: CYP79B3 tryptophan monooxygenase, encoded by CYP79B3 (AT2G22330.1); evidence: experimental, PMID 10681464, 12464638. Note: Expression of CYP79B3 in E.coli and subsequent enzyme assay indicated that tryptophan is the specific substrate and that indole-3-acetaldoxime is the product [PMID 10681464].
   enzyme: L-tryptophan N-monooxygenase, encoded by AT4G39950.2, AT2G22330.2; evidence: computational
   enzyme: tryptophan N-monooxygenase, encoded by AT1G58265.1; evidence: computational
   enzyme: CYP79B2 tryptophan monooxygenase, encoded by CYP79B2 (AT4G39950.1); Km L-tryptophan 21 µM; located in chloroplast; evidence: experimental, PMID 10922360, 12464638. Note: CYP79B2 was expressed in E.coli. Subsequent feeding of the transformed E.coli strain with C14-Trp clearly demonstrated that tryptophan is the specific substrate of CYP79B2 and indole-3-acetaldoxime is the specific product. An experiment over-expressing CYP79B2 in Arabidopsis and subsequent feeding with a tryptophan analog indicated CYP79B2 depletes tryptophan in-vivo. CYP79B2 has a chloroplast transit peptide and is thus predicted to be chloroplast-located.
- 7-[(3S)-(3-amino-3-carboxypropyl)]-wyosine37 in tRNAPhe + 2-oxoglutarate + oxygen => 7-(2-hydroxy-3-amino-3-carboxypropyl)-wyosine37 in tRNAPhe + succinate + CO2 (EC 1.14.11.42; RXN-14538)
   enzyme: AT5G19840.2, encoded by AT5G19840.2; evidence: computational
- H+ + (+)-δ-cadinene + NADPH + oxygen => 8-hydroxy-(+)-δ-cadinene + NADP+ + H2O (EC 1.14.13; RXN-9045)
   enzyme: (+)-δ-cadinene-8-hydroxylase, encoded by AT4G12330.1, AT4G12320.1, AT4G22690.1, AT5G44620.1, AT4G22710.1, AT4G12310.1, AT4G12300.1; evidence: computational
- scopoletin + 2-oxoglutarate + oxygen => fraxetin + succinate + CO2 (EC 1.14.11; RXN-20027)
   enzyme: scopoletin 8-hydroxylase, encoded by S8H (AT3G12900); evidence: experimental, PMID 29581584
- abieta-7,13-diene-18-al + NADPH + oxygen => abieta-7,13-diene-18-oate + NADP+ + H2O (EC 1.14.13; RXN-8510)
   enzyme: AT1G73340.1, encoded by AT1G73340.1; evidence: computational
- all-trans-4,4'-diapolycopene + 4 reduced electron acceptor + 4 oxygen => 4,4'-diapolycopenedial + 4 oxidized electron acceptor + 6 H2O (EC 1.14.99.44; RXN-12223)
   enzyme: diapolycopene oxygenase, encoded by AT1G55980.1; evidence: computational
- oripavine + 2-oxoglutarate + oxygen => morphinone + formaldehyde + succinate + CO2 (EC 1.14.11.31; RXN-8151)
   enzyme: thebaine 6-O-demethylase, encoded by AT3G21420.1, AT1G17020.1, AT1G78550.1, AT1G17010.1, AT4G25310.1; evidence: computational
- codeine + 2-oxoglutarate + oxygen => morphine + formaldehyde + succinate + CO2 (EC 1.14.11.32; RXN-8152)
   enzyme: codeine 3-O-demethylase, encoded by AT5G20400.1, AT4G25300.1, AT1G49390.1, AT5G20550.1; evidence: computational
   enzyme: codeine O-demethylase, encoded by AT5G54000.2; evidence: computational
- a [procollagen]-L-lysine + oxygen + 2-oxoglutarate => a [procollagen]-(5R)-5-hydroxy-L-lysine + CO2 + succinate (EC 1.14.11.4; PROCOLLAGEN-LYSINE-5-DIOXYGENASE-RXN)
   enzyme: Procollagen-lysine 5-dioxygenase, encoded by AT1G48700.4; evidence: computational
   enzyme: procollagen-lysine 5-dioxygenase, encoded by AT1G48740.2, AT1G22950.1, AT3G18210.1, AT5G43660.1; evidence: computational
- a (2S)-flavan-4-one + 2-oxoglutarate + oxygen => a (2R,3R)-dihydroflavonol + succinate + CO2 (EC 1.14.11.9; 1.14.11.9-RXN)
   enzyme: flavanone 3-dioxygenase, encoded by AT5G24530.1, AT3G60290.1, AT4G10500.1, AT5G07480.1, AT4G10490.1, AT2G36690.1, AT3G51240.1, AT2G06960.1, AT2G44800.1; evidence: computational
   enzyme: Flavanone 3-dioxygenase, encoded by AT1G79760.2; evidence: computational
- oxygen + a reduced electron acceptor + taxa-4,11-diene => H2O + an oxidized electron acceptor + taxa-4(20),11-dien-5α-ol (EC 1.14.99.37; 1.14.99.37-RXN)
   enzyme: taxadiene 5α-hydroxylase, encoded by AT2G42850.1; evidence: computational
- H+ + levopimaradienol + NADPH + oxygen => levopiramadiene-diol + NADP+ + H2O (EC 1.14.13; RXN-8517)
   enzyme: AT1G73340.1, encoded by AT1G73340.1; evidence: computational
- laurate + NADH + oxygen + H+ => 12-hydroxylaurate + NAD+ + H2O (EC 1.14.13; RXN-11336)
   enzyme: laurate 12-hydroxylase, encoded by CYP94C1 (AT2G27690.1); evidence: experimental, PMID 17868380
- thebaine + 2-oxoglutarate + oxygen => oripavine + formaldehyde + succinate + CO2 (EC 1.14.11.32; RXN-8149)
   enzyme: codeine 3-O-demethylase, encoded by AT5G20550.1, AT5G20400.1, AT4G25300.1, AT1G49390.1; evidence: computational
   enzyme: thebane O-demethylase, encoded by AT5G54000.2; evidence: computational
- oleoyl-CoA + NADPH + oxygen + H+ => 18-hydroxyoleoyl-CoA + NADP+ + H2O (EC 1.14.13.204; RXN-1063)
   enzyme: oleate ω-hydroxylase, encoded by CYP86A1 (AT5G58860.1); located in endoplasmic reticulum; evidence: experimental, PMID 9500987, 18544608
   enzyme: CYP86A8 monooxygenase, encoded by CYP86A8 (AT2G45970.1); evidence: experimental, PMID 11493698
   enzyme: fatty acid ω-hydroxylase, encoded by CYP94C1 (AT2G27690.1); evidence: experimental, PMID 17868380
   enzyme: oleate ω-hydroxylase, encoded by CYP86A2 (AT4G00360.1); evidence: experimental, PMID 15241470, 17427946
   enzyme: oleate ω-hydroxylase, encoded by CYP86A4 (AT1G01600.1); evidence: experimental, PMID 19959665, 17427946
   enzyme: oleate omega-hydroxylase, encoded by CYP86A1 (AT5G58860.1); located in endoplasmic reticulum; evidence: experimental, PMID 9500987, 18544608
- a [procollagen]-L-proline + 2-oxoglutarate + oxygen => a [procollagen]-trans-3-hydroxy-L-proline + succinate + CO2 (EC 1.14.11.7; PROCOLLAGEN-PROLINE-3-DIOXYGENASE-RXN)
   enzyme: procollagen-proline 3-dioxygenase, encoded by AT1G68080.1; evidence: computational
- zeaxanthin + 4 reduced ferredoxin [iron-sulfur] cluster + 4 H+ + 2 oxygen => violaxanthin + 4 oxidized ferredoxin [iron-sulfur] cluster + 2 H2O (EC 1.14.15.n; RXN-13193)
   enzyme: zeaxanthin epoxidase, encoded by ABA1 (AT5G67030.1); located in chloroplast thylakoid; evidence: computational
   enzyme: zeaxanthin epoxidase, encoded by AT2G21530.1; evidence: computational
- chlorophyllide a + 2 oxygen + 2 NADPH + 2 H+ => chlorophyllide b + 3 H2O + 2 NADP+ (EC 1.14.13.122; RXN-13398)
   enzyme: chlorophyllide-a oxygenase, encoded by CAO (AT1G44446.1), AT5G04900.1; evidence: computational
- N1-ethyladenine + oxygen + 2-oxoglutarate => adenine + CO2 + acetaldehyde + succinate (EC 1.14.11.33; RXN0-986)
   enzyme: DNA oxidative demethylase, encoded by AT3G14140.1, AT3G14160.1, AT5G01780.2; evidence: computational
- H+ + isofucosterol + oxygen + NADPH => (22α)-hydroxy-isofucosterol + H2O + NADP+ (EC 1.14.13; RXN-7877)
   enzyme: steroid 22α-hydroxylase, encoded by CYP90B1 (AT3G50660.1); evidence: computational
   enzyme: isofucosterol hydroxylase, encoded by AT5G14400.2; evidence: computational
   enzyme: isofucosterol hydroxylase, encoded by CYP90B1 (AT3G50660.1); evidence: experimental, PMID 16460510
- 9-cis-violaxanthin + oxygen => 5,6-epoxy-3-hydroxy-9-apo-β-caroten-9-one + 5,6-epoxy-3-hydroxy-12'-apo-β-caroten-12'-al (EC 1.14.99; RXN-7891)
   enzyme: 9-cis-violaxanthin dioxygenase, encoded by CCD1 (AT3G63520.1); evidence: experimental, PMID 11316814
- H+ + epi-cholestanol + oxygen + NADPH => (22α)-hydroxy-cholestanol + H2O + NADP+ (EC 1.14.13; RXN-7878)
   enzyme: steroid 22α-hydroxylase, encoded by CYP90B1 (AT3G50660.1); evidence: experimental, PMID 16460510. Note: The dissociating constant of recombinant DWF4 for cholestanol is 1.66 μM [PMID 16460510].
   enzyme: cholestanol hydroxylase, encoded by AT5G14400.2; evidence: computational
- H+ + dehydroabietadienol + NADPH + oxygen => dehydroabietadiene-diol + NADP+ + H2O (EC 1.14.13; RXN-8532)
   enzyme: AT1G73340.1, encoded by AT1G73340.1; evidence: computational
- a long-chain fatty acid + oxygen + NADPH + H+ <=> an ω-hydroxy long-chain fatty acid + NADP+ + H2O (EC 1.14.13.205; RXN-16394)
   enzyme: long-chain fatty acid ω-hydroxylase, encoded by CYP704B1 (AT1G69500.1); evidence: experimental, PMID 19700560. Note: The cDNA of CYP704B1 was expressed in yeast cells. The enzyme activity of CYP704B1 was demonstrated in an in vitro enzyme assay, where palmitate was transformed to 16-hydroxypalmitate. In addition to palmitate, CYP704B1 also acted on oleate, linoleate, linolenate and 9,10-epoxystearate. Laurate was a poor substrate. Phenolics such as cinnamate, p-coumarate, ferulate, sinapate and p-coumaroyl shikimate were not metabolized by CYP704B1.   CYP704B1 had an anther-specific expression pattern and is highly coexpressed with CYP703A2, an in-chain fatty acid hydroxylase involved in exine biosynthesis. CYP704B1 mutant plants had impaired pollen walls that lack a normal exine layer.
- a [glycerolipid]-α-linolenate + oxygen + 2 ferrocytochrome b5 + 2 H+ => a [glycerolipid]-stearidonate + 2 ferricytochrome b5 + 2 H2O (EC 1.14.19.47; RXN-8347)
   enzyme: α-linolenate Δ6-desaturase, encoded by AT1G60660.1; evidence: computational
- (+)-7-iso-jasmonoyl-L-isoleucine + NADPH + oxygen + H+ => (3R, 7S)-12-hydroxy-jasmonoyl-L-isoleucine + NADP+ + H2O (EC 1.14.13; RXN-12421)
   enzyme: AT3G48520.1, encoded by AT3G48520.1; evidence: computational
   enzyme: AT3G01900.1, encoded by AT3G01900.1; evidence: computational
   enzyme: jasmonoyl-isoleucine-12-hydroxylase, encoded by AT5G63450.2; evidence: computational
   enzyme: AT1G34540, encoded by AT1G34540.1; evidence: computational
   enzyme: jasmonoyl-isoleucine-12-hydroxylase, encoded by CYP94B3 (AT3G48520); evidence: experimental, PMID 21576464
   enzyme: AT3G56630, encoded by AT3G56630.1; evidence: computational
- H+ + sitosterol + oxygen + NADPH => (22α)-hydroxy-sitosterol + H2O + NADP+ (EC 1.14.13; RXN-7876)
   enzyme: sitosterol hydroxylase, encoded by CYP90B1 (AT3G50660.1); evidence: experimental, PMID 16460510. Note: The dissociating constant of recombinant DWF4 for sitosterol is 0.86 μM [PMID 16460510].
   enzyme: steroid 22α-hydroxylase, encoded by CYP90B1 (AT3G50660.1); evidence: computational
   enzyme: sitosterol hydroxylase, encoded by AT5G14400.2; evidence: computational
